TPK1 (Homo sapiens): relations recorded in PathBank
Pathway Commons derived these pairs by rule from the database's reactions. Any PMIDs belong to those reactions, and may not test the pair.

TPK1 catalyses a step that precedes the step catalysed by ADSL; AK1; AMPD1 [PMID 1429593, 9857047, 11342111, 11342117, 11435118]; APRT; ASNS; DARS1; ENPP1; EPRS1; NARS1; PRPS1L1; SEPHS2.